Pathway figure: Pyroptosis has two main pathways: canonical pathway and non-canonical pathway
Paper: Regulation of alveolar macrophage death in pulmonary fibrosis: a review. Ganghao Yang, et al. Apoptosis. 2023 Sep 14;28(11-12):NA. PMC10618387, F2
Candidate Homo sapiens genes, from OCR of the figure and alias matching: NLRP3, PLA2G15, ACSS2, ACCS, IL1A, IL1B, GSDMD, IRF6

Caption: Pyroptosis has two main pathways: canonical pathway and non-canonical pathway. The canonical pathway is regulated by inflammasome assembly which is mainly activated by PAMPs and DAMPs. Active NLRP3 binds pro-caspase-1 via ACS to form the NLRP3-inflammasome, further hydrolyzing and activating pro-caspase-1. Caspase-1 of dimerization cleaves GSDMD and pro-IL-1β and pro-IL-18, forming an unselective pore on the cytomembrane, secreting IL-1β and IL-18 and influx of water, causing cell death. Non-canonical pathway initialed by caspase-4/5/11 which is activated by LPS. Active caspase-4/5/11 activates caspase-1 and cleaves GSDMD directly, leading to pyrotosis
